Operon: sbcB
Organism: Escherichia coli K-12 MG1655
Source: RegulonDB 14.5
Location: 2082756-2084183, forward strand
Promoter sequences: the transcription start is the capital letter

Genes in order:
1. sbcB (b2011): exodeoxyribonuclease I

Transcription units:
- sbcB, from promoter sbcBp, start -28 from sbcB, sequence cactcgctgccaaattgtggcgctaaagctgattagcacggtgatatttgatactctggcAgacagcagaaataacggatt. Weak evidence, PMID 3539937.
